HTR3E is a serotonin-activated cation-selective channel (Human).
GO-CAM causal activity model. Organism: Homo sapiens.
Gene products: HTR3E

Activities:
1. serotonin-gated monoatomic cation channel activity, enabled by HTR3E [direct assay: PMID 17392525]
   occurs in: plasma membrane [PMID 17392525]
   part of: serotonin-gated cation-selective signaling pathway [PMID 17392525]
   small-molecule activator (+): serotonin(1+)